Ortholog: heat shock transcription factor 4
KEGG ortholog K09417
Symbol: HSF4

[Diseases]
* Cataract (H01202)

[Functional classification]
* KEGG Orthology (KO) > Brite Hierarchies > Protein families: genetic information processing > Transcription factors
* Transcription factors > Eukaryotic type > Helix-turn-helix > Heat shock factors

[Genes in model organisms]
* Homo sapiens (human): HSF4
* Mus musculus (house mouse): Hsf4
* Rattus norvegicus (rat): Hsf4
* Danio rerio (zebrafish): hsf4

[References]
* Hietakangas V et al. PDSM, a motif for phosphorylation-dependent SUMO modification. Proc Natl Acad Sci U S A 103:45-50 (2006) doi:10.1073/pnas.0503698102
